Transcription factor: MYT1L (myelin transcription factor 1 like)
Species: Homo sapiens
Database: CollecTRI
Content: signed transcription factor to target gene interactions collected from curated and text-mined resources

Repressed targets (2):
- YAP1 (Yes1 associated transcriptional regulator): SIGNOR; PMID 30312684
- HES1 (hes family bHLH transcription factor 1): SIGNOR; PMID 28379941
